MNXR193496: reaction in the MetaNetX namespace

Reaction: UDP-N-acetyl-alpha-D-galactosamine (MNXM1100890) + N-acetyl-alpha-D-glucosaminyl-di-trans,octa-cis-undecaprenyl diphosphate (MNXM1363754) = UDP (MNXM1102128) + alpha-D-GalNAc-(1->3)-alpha-D-GlcNAc-PP-Und (MNXM1132532) + H(+) (MNXM1)
Mass and charge balanced.
EC numbers: 2.4.1

The same reaction in each source database:
- MetaCyc RXN-21886: UDP-N-acetyl-alpha-D-galactosamine + alpha-D-GlcNAc-PP-Und => UDP + alpha-D-GalNAc-(1->3)-alpha-D-GlcNAc-PP-Und + H+
